stau2 (ZFIN:ZDB-GENE-040426-687)
GO-CAM causal activity model. Organism: Danio rerio.

Annotated activities:
- stau2 acts causally upstream of or within primordial germ cell migration [mutant phenotype: PMID 16513105]
- stau2 acts causally upstream of or within germ cell development [mutant phenotype: PMID 16513105]